SEK4 (cpd22996) in ModelSEED biochemistry

formula C16H13O7, charge -1, mass 318.0; SMILES CC1(O)CC(=O)c2c(Cc3cc(=O)cc([O-])o3)cc(O)cc2O1; InChIKey NBWYLFMRUFGOFP-UHFFFAOYSA-M

Synonyms: octoketide

MetaCyc CPD-11555

Formed in:
- 7 H+ + 8 Malonyl-CoA => H2O + 8 CoA + 8 CO2 + SEK4 (rxn21089, EC 2.3.1.-)
- Chrysarobin => SEK4 (rxn21098)